ZD4054
Homo sapiens, Comparative Toxicogenomics Database, MeSH C511404

ZD4054 results in decreased expression of mRNA:
- ECE1, EDN1, MME (PMID 19943105)

Interactions in context:
- [Fulvestrant co-treated with Tamoxifen co-treated with ZD4054] results in decreased expression of ECE1 mRNA (PMID 19943105)
- Estradiol promotes the reaction [[ZD4054 co-treated with Tamoxifen] results in decreased expression of EDN1 mRNA] (PMID 19943105)
- [Fulvestrant co-treated with Tamoxifen co-treated with ZD4054] results in decreased expression of EDN1 mRNA (PMID 19943105)
- [ZD4054 co-treated with Tamoxifen] results in decreased expression of EDN1 mRNA (PMID 19943105)
- [Fulvestrant co-treated with Tamoxifen co-treated with ZD4054] results in decreased expression of EDNRA mRNA (PMID 19943105)
